A KEGG ortholog group

[Functional classification]
  KEGG Orthology (KO) > Brite Hierarchies > Protein families: signaling and cellular processes > Secretion system
  KEGG Orthology (KO) > Brite Hierarchies > Protein families: signaling and cellular processes > Bacterial motility proteins
  Secretion system > Type II secretion system > Pilin secretion/fimbrial assembly protein
  Bacterial motility proteins > Pilus system > Pilus assembly proteins

The ortholog described above: type IV pilus assembly protein PilV
KEGG ortholog K02671
Symbol: pilV

[Genes in model organisms]
  Pseudomonas aeruginosa PAO1: pilV

[Cross-references]
  COG: COG2165

[References]
  Alm RA and Mattick JS. Identification of two genes with prepilin-like leader sequences involved in type 4 fimbrial biogenesis in Pseudomonas aeruginosa. J Bacteriol 178:3809-17 (1996) PMID:8682785
